Gosr2 (MGI:MGI:1927204)
GO-CAM causal activity model. Organism: Mus musculus.

Annotated activities:
- Gosr2 acts causally upstream of or within vesicle-mediated transport [PMID 9094723]
Other statements:
- Gosr2 (located in Golgi membrane) [PMID 9094723]
- Gosr2 (located in endoplasmic reticulum membrane) [PMID 9094723]